RHEA:24296: dihydroorotase (part 1 of 2)

Enzyme classification: EC 3.5.2.3, dihydroorotase
Equation: (S)-dihydroorotate + H2O = N-carbamoyl-L-aspartate + H(+)
Left side:
- (S)-dihydroorotate: CHEBI:30864; formula C5H5N2O4, charge -1; SMILES O=C1C[C@@H](C(=O)[O-])NC(=O)N1
- H2O [water]: CHEBI:15377; formula H2O, charge 0; SMILES O
Right side:
- N-carbamoyl-L-aspartate [N-carbamoyl-L-aspartate(2−)]: CHEBI:32814; formula C5H6N2O5, charge -2; SMILES NC(=O)N[C@@H](CC(=O)[O-])C(=O)[O-]
- H(+) [hydron]: CHEBI:15378; formula H, charge 1; SMILES [H+]
Reaction SMILES (left to right): O=C1C[C@@H](C(=O)[O-])NC(=O)N1.[H]O[H]>>NC(=O)N[C@@H](CC(=O)[O-])C(=O)[O-].[H+]
Status: approved, chemically balanced.
Gene Ontology function: GO:0004151 dihydroorotase activity
Cross-references: Reactome R-HSA-73571.5; EcoCyc DIHYDROOROT-RXN; MetaCyc DIHYDROOROT-RXN; KEGG R01993

Enzymes curated in Swiss-Prot (344 proteins, 344 organisms):
- Aquifex aeolicus (strain VF5): pyrC, Dihydroorotase (O66990; experimental; PMID:15381710, PMID:24314009)
- Bacillus anthracis: pyrC, Dihydroorotase (Q81WF0; experimental; PMID:27499369)
- Escherichia coli (strain K12): pyrC, Dihydroorotase (P05020; experimental; PMID:15610022, PMID:6142052)
- Homo sapiens (Human): CAD, Multifunctional protein CAD (P27708; experimental; PMID:24332717)
- Klebsiella pneumoniae subsp. pneumoniae (strain ATCC 700721 / MGH 78578): pyrC, Dihydroorotase (A6T7D6; experimental; PMID:20676924)
- Mesocricetus auratus (Golden hamster): CAD, Multifunctional protein CAD (P08955; experimental; PMID:9218000)
- Acaryochloris marina (strain MBIC 11017): pyrC, Dihydroorotase (B0CF78; by sequence model)
- Acetivibrio thermocellus (strain ATCC 27405 / DSM 1237 / JCM 9322 / NBRC 103400 / NCIMB 10682 / NRRL B-4536 / VPI 7372) (Clostridium thermocellum): pyrC, Dihydroorotase (A3DE07; by sequence model)
- Acidovorax sp. (strain JS42): pyrC, Dihydroorotase (A1WC79; by sequence model)
- Acinetobacter baumannii (strain AB0057): pyrC, Dihydroorotase (B7I9G6; by sequence model)
- Acinetobacter baumannii (strain AB307-0294): pyrC, Dihydroorotase (B7GX48; by sequence model)
- Acinetobacter baumannii (strain ACICU): pyrC, Dihydroorotase (B2HWF6; by sequence model)
- Acinetobacter baumannii (strain ATCC 17978 / DSM 105126 / CIP 53.77 / LMG 1025 / NCDC KC755 / 5377): pyrC, Dihydroorotase (A3M3K3; by sequence model)
- Acinetobacter baumannii (strain AYE): pyrC, Dihydroorotase (B0VAC1; by sequence model)
- Acinetobacter baumannii (strain SDF): pyrC, Dihydroorotase (B0VKW9; by sequence model)
- Acinetobacter baylyi (strain ATCC 33305 / BD413 / ADP1): pyrC, Dihydroorotase (Q6FD29; by sequence model)
- Aeropyrum pernix (strain ATCC 700893 / DSM 11879 / JCM 9820 / NBRC 100138 / K1): pyrC, Dihydroorotase (Q9YFI5; by sequence model)
- Agrobacterium fabrum (strain C58 / ATCC 33970) (Agrobacterium tumefaciens (strain C58)): pyrC, Dihydroorotase (Q8UI99; by sequence model)
- Alcanivorax borkumensis (strain ATCC 700651 / DSM 11573 / NCIMB 13689 / SK2): pyrC, Dihydroorotase (Q0VNK6; by sequence model)
- Aliivibrio fischeri (strain ATCC 700601 / ES114) (Vibrio fischeri): pyrC, Dihydroorotase (Q5E0G4; by sequence model)
- Aliivibrio fischeri (strain MJ11) (Vibrio fischeri): pyrC, Dihydroorotase (B5ETI9; by sequence model)
- Aliivibrio salmonicida (strain LFI1238) (Vibrio salmonicida (strain LFI1238)): pyrC, Dihydroorotase (B6ER91; by sequence model)
- Alkalilimnicola ehrlichii (strain ATCC BAA-1101 / DSM 17681 / MLHE-1): pyrC, Dihydroorotase (Q0AB36; by sequence model)
- Anaeromyxobacter dehalogenans (strain 2CP-C): pyrC, Dihydroorotase (Q2IIB0; by sequence model)
- Anaeromyxobacter dehalogenans (strain ATCC BAA-258 / DSM 21875 / 2CP-1): pyrC, Dihydroorotase (B8JAE8; by sequence model)
- Anaeromyxobacter sp. (strain K): pyrC, Dihydroorotase (B4UDQ2; by sequence model)
- Anaplasma phagocytophilum (strain HZ): pyrC, Dihydroorotase (Q2GL89; by sequence model)
- Anoxybacillus flavithermus (strain DSM 21510 / WK1): pyrC, Dihydroorotase (B7GFA5; by sequence model)
- Arabidopsis thaliana (Mouse-ear cress): PYR4, Dihydroorotase, mitochondrial (O04904)
- Archaeoglobus fulgidus (strain ATCC 49558 / DSM 4304 / JCM 9628 / NBRC 100126 / VC-16): pyrC, Dihydroorotase (O28034; by sequence model)
- Aromatoleum aromaticum (strain DSM 19018 / LMG 30748 / EbN1) (Azoarcus sp. (strain EbN1)): pyrC, Dihydroorotase (Q5P6Y5; by sequence model)
- Azoarcus olearius: pyrC, Dihydroorotase (A1K3T5; by sequence model)
- Azotobacter vinelandii (strain DJ / ATCC BAA-1303): pyrC, Dihydroorotase (C1DQV1; by sequence model)
- Bacillus anthracis (strain A0248): pyrC, Dihydroorotase (C3P658; by sequence model)
- Bacillus anthracis (strain CDC 684 / NRRL 3495): pyrC, Dihydroorotase (C3L738; by sequence model)
- Bacillus caldolyticus: pyrC, Dihydroorotase (P46538; by sequence model)
- Bacillus cereus (strain 03BB102): pyrC, Dihydroorotase (C1EPQ2; by sequence model)
- Bacillus cereus (strain AH187): pyrC, Dihydroorotase (B7HLM2; by sequence model)
- Bacillus cereus (strain AH820): pyrC, Dihydroorotase (B7JJX5; by sequence model)
- Bacillus cereus (strain ATCC 10987 / NRS 248): pyrC, Dihydroorotase (Q732I1; by sequence model)
- Bacillus cereus (strain ATCC 14579 / DSM 31 / CCUG 7414 / JCM 2152 / NBRC 15305 / NCIMB 9373 / NCTC 2599 / NRRL B-3711): pyrC, Dihydroorotase (Q819S1; by sequence model)
- Bacillus cereus (strain B4264): pyrC, Dihydroorotase (B7H6M4; by sequence model)
- Bacillus cereus (strain G9842): pyrC, Dihydroorotase (B7IUP8; by sequence model)
- Bacillus cereus (strain Q1): pyrC, Dihydroorotase (B9IVW5; by sequence model)
- Bacillus cereus (strain ZK / E33L): pyrC, Dihydroorotase (Q636D8; by sequence model)
- Bacillus cytotoxicus (strain DSM 22905 / CIP 110041 / 391-98 / NVH 391-98): pyrC, Dihydroorotase (A7GRL3; by sequence model)
- Bacillus licheniformis (strain ATCC 14580 / DSM 13 / JCM 2505 / CCUG 7422 / NBRC 12200 / NCIMB 9375 / NCTC 10341 / NRRL NRS-1264 / Gibson 46): pyrC, Dihydroorotase (Q65JU9; by sequence model)
- Bacillus mycoides (strain KBAB4) (Bacillus weihenstephanensis): pyrC, Dihydroorotase (A9VTC8; by sequence model)
- Bacillus pumilus (strain SAFR-032): pyrC, Dihydroorotase (A8FD15; by sequence model)
- Bacillus subtilis (strain 168): pyrC, Dihydroorotase (P25995; by sequence model)
- Bacillus thuringiensis (strain Al Hakam): pyrC, Dihydroorotase (A0RHR0; by sequence model)
- Bacillus thuringiensis subsp. konkukian (strain 97-27): pyrC, Dihydroorotase (Q6HES6; by sequence model)
- Brevibacillus brevis (strain 47 / JCM 6285 / NBRC 100599): pyrC, Dihydroorotase (C0ZG41; by sequence model)
- Buchnera aphidicola subsp. Acyrthosiphon pisum (strain 5A): pyrC, Dihydroorotase (B8D9C1; by sequence model)
- Buchnera aphidicola subsp. Acyrthosiphon pisum (strain APS) (Acyrthosiphon pisum symbiotic bacterium): pyrC, Dihydroorotase (P57416; by sequence model)
- Buchnera aphidicola subsp. Acyrthosiphon pisum (strain Tuc7): pyrC, Dihydroorotase (B8D7M3; by sequence model)
- Buchnera aphidicola subsp. Schizaphis graminum (strain Sg): pyrC, Dihydroorotase (Q8K9L2; by sequence model)
- Caenorhabditis elegans: pyr-1, Multifunctional protein pyr-1 (Q18990; by similarity)
- Caldanaerobacter subterraneus subsp. tengcongensis (strain DSM 15242 / JCM 11007 / NBRC 100824 / MB4) (Thermoanaerobacter tengcongensis): pyrC, Dihydroorotase (Q8R9R6; by sequence model)
- Caldicellulosiruptor bescii (strain ATCC BAA-1888 / DSM 6725 / KCTC 15123 / Z-1320) (Anaerocellum thermophilum): pyrC, Dihydroorotase (B9MS22; by sequence model)
- Caldicellulosiruptor saccharolyticus (strain ATCC 43494 / DSM 8903 / Tp8T 6331): pyrC, Dihydroorotase (A4XKT2; by sequence model)
- Carboxydothermus hydrogenoformans (strain ATCC BAA-161 / DSM 6008 / Z-2901): pyrC, Dihydroorotase (Q3AC01; by sequence model)
- Cereibacter sphaeroides (strain ATCC 17025 / ATH 2.4.3) (Rhodobacter sphaeroides): pyrC, Dihydroorotase (A4WPB7; by sequence model)
- Chelativorans sp. (strain BNC1): pyrC, Dihydroorotase (Q11IA4; by sequence model)
- Chlorobaculum tepidum (strain ATCC 49652 / DSM 12025 / NBRC 103806 / TLS) (Chlorobium tepidum): pyrC, Dihydroorotase (Q8KDK5; by sequence model)
- Citrifermentans bemidjiense (strain ATCC BAA-1014 / DSM 16622 / JCM 12645 / Bem) (Geobacter bemidjiensis): pyrC, Dihydroorotase (B5EB50; by sequence model)
- Citrobacter koseri (strain ATCC BAA-895 / CDC 4225-83 / SGSC4696): pyrC, Dihydroorotase (A8AI14; by sequence model)
- Clostridioides difficile (strain 630) (Peptoclostridium difficile): pyrC, Dihydroorotase (Q18C47; by sequence model)
- Clostridium acetobutylicum (strain ATCC 824 / DSM 792 / JCM 1419 / IAM 19013 / LMG 5710 / NBRC 13948 / NRRL B-527 / VKM B-1787 / 2291 / W): pyrC, Dihydroorotase (Q97LN7; by sequence model)
- Clostridium botulinum (strain Alaska E43 / Type E3): pyrC, Dihydroorotase (B2UW91; by sequence model)
- Clostridium botulinum (strain Eklund 17B / Type B): pyrC, Dihydroorotase (B2TNG1; by sequence model)
- Corynebacterium glutamicum (strain ATCC 13032 / DSM 20300 / JCM 1318 / BCRC 11384 / CCUG 27702 / LMG 3730 / NBRC 12168 / NCIMB 10025 / NRRL B-2784 / 534): pyrC, Dihydroorotase (Q8NQ39; by sequence model)
- Coxiella burnetii (strain RSA 331 / Henzerling II): pyrC, Dihydroorotase (A9NA67; by sequence model)
- Cronobacter sakazakii (strain ATCC BAA-894) (Enterobacter sakazakii): pyrC, Dihydroorotase (A7MG30; by sequence model)
- Cupriavidus metallidurans (strain ATCC 43123 / DSM 2839 / NBRC 102507 / CH34) (Ralstonia metallidurans): pyrC, Dihydroorotase (Q1LRD4; by sequence model)
- Cupriavidus necator (strain ATCC 17699 / DSM 428 / KCTC 22496 / NCIMB 10442 / H16 / Stanier 337) (Ralstonia eutropha): pyrC, Dihydroorotase (Q0KEE2; by sequence model)
- Cupriavidus pinatubonensis (strain JMP 134 / LMG 1197) (Cupriavidus necator (strain JMP 134)): pyrC, Dihydroorotase (Q475T7; by sequence model)
- Cupriavidus taiwanensis (strain DSM 17343 / BCRC 17206 / CCUG 44338 / CIP 107171 / LMG 19424 / R1) (Ralstonia taiwanensis (strain LMG 19424)): pyrC, Dihydroorotase (B2AH54; by sequence model)
- Deinococcus radiodurans (strain ATCC 13939 / DSM 20539 / JCM 16871 / CCUG 27074 / LMG 4051 / NBRC 15346 / NCIMB 9279 / VKM B-1422 / R1): pyrC, Dihydroorotase (Q9RVC3; by sequence model)
- Delftia acidovorans (strain DSM 14801 / SPH-1): pyrC, Dihydroorotase (A9BSM4; by sequence model)
- Desulforamulus reducens (strain ATCC BAA-1160 / DSM 100696 / MI-1) (Desulfotomaculum reducens): pyrC, Dihydroorotase (A4J556; by sequence model)
- Desulforapulum autotrophicum (strain ATCC 43914 / DSM 3382 / VKM B-1955 / HRM2) (Desulfobacterium autotrophicum): pyrC, Dihydroorotase (C0QJ54; by sequence model)
- Desulfotalea psychrophila (strain LSv54 / DSM 12343): pyrC, Dihydroorotase (Q6AS41; by sequence model)
- Dictyostelium discoideum (Social amoeba): pyr1-3, Multifunctional protein pyr1-3 (P20054; by similarity)
- Drosophila melanogaster (Fruit fly): r, Multifunctional protein r (P05990; by similarity)
- Ectopseudomonas mendocina (strain ymp) (Pseudomonas mendocina): pyrC, Dihydroorotase (A4XS41; by sequence model)
- Edwardsiella ictaluri (strain 93-146): pyrC, Dihydroorotase (C5BA73; by sequence model)
- Ehrlichia canis (strain Jake): pyrC, Dihydroorotase (Q3YRI2; by sequence model)
- Ehrlichia chaffeensis (strain ATCC CRL-10679 / Arkansas): pyrC, Dihydroorotase (Q2GH90; by sequence model)
- Elusimicrobium minutum (strain Pei191): pyrC, Dihydroorotase (B2KCN5; by sequence model)
- Endomicrobium trichonymphae: pyrC, Dihydroorotase (B1GYY7; by sequence model)
- Enterobacter sp. (strain 638): pyrC, Dihydroorotase (A4W975; by sequence model)
- Enterococcus faecalis (strain ATCC 700802 / V583): pyrC, Dihydroorotase (Q834E0; by sequence model)
- Erwinia tasmaniensis (strain DSM 17950 / CFBP 7177 / CIP 109463 / NCPPB 4357 / Et1/99): pyrC, Dihydroorotase (B2VDJ8; by sequence model)
- Erythrobacter litoralis (strain HTCC2594): pyrC, Dihydroorotase (Q2NCC9; by sequence model)
- Escherichia coli (strain 55989 / EAEC): pyrC, Dihydroorotase (B7LFZ6; by sequence model)
- Escherichia coli (strain ATCC 8739 / DSM 1576 / NBRC 3972 / NCIMB 8545 / WDCM 00012 / Crooks): pyrC, Dihydroorotase (B1IV40; by sequence model)
- Escherichia coli (strain K12 / DH10B): pyrC, Dihydroorotase (B1X9H5; by sequence model)
- Escherichia coli (strain K12 / MC4100 / BW2952): pyrC, Dihydroorotase (C4ZS02; by sequence model)
- Escherichia coli (strain SE11): pyrC, Dihydroorotase (B6I9D9; by sequence model)
- Escherichia coli (strain SMS-3-5 / SECEC): pyrC, Dihydroorotase (B1LIU8; by sequence model)
- Escherichia coli (strain UTI89 / UPEC): pyrC, Dihydroorotase (Q1RD95; by sequence model)
- Escherichia coli O127:H6 (strain E2348/69 / EPEC): pyrC, Dihydroorotase (B7UP76; by sequence model)
- Escherichia coli O139:H28 (strain E24377A / ETEC): pyrC, Dihydroorotase (A7ZKG7; by sequence model)
- Escherichia coli O157:H7: pyrC, Dihydroorotase (Q8X8N8; by sequence model)
- Escherichia coli O157:H7 (strain EC4115 / EHEC): pyrC, Dihydroorotase (B5YVT2; by sequence model)
- Escherichia coli O17:K52:H18 (strain UMN026 / ExPEC): pyrC, Dihydroorotase (B7NAT7; by sequence model)
- Escherichia coli O1:K1 / APEC: pyrC, Dihydroorotase (A1A9V7; by sequence model)
- Escherichia coli O45:K1 (strain S88 / ExPEC): pyrC, Dihydroorotase (B7MIK3; by sequence model)
- Escherichia coli O6:H1 (strain CFT073 / ATCC 700928 / UPEC): pyrC, Dihydroorotase (Q8FIR2; by sequence model)
- Escherichia coli O6:K15:H31 (strain 536 / UPEC): pyrC, Dihydroorotase (Q0TJ12; by sequence model)
- Escherichia coli O7:K1 (strain IAI39 / ExPEC): pyrC, Dihydroorotase (B7NL72; by sequence model)
- Escherichia coli O8 (strain IAI1): pyrC, Dihydroorotase (B7M937; by sequence model)
- Escherichia coli O81 (strain ED1a): pyrC, Dihydroorotase (B7MTJ3; by sequence model)
- Escherichia coli O9:H4 (strain HS): pyrC, Dihydroorotase (A7ZZ20; by sequence model)
- Escherichia fergusonii (strain ATCC 35469 / DSM 13698 / CCUG 18766 / IAM 14443 / JCM 21226 / LMG 7866 / NBRC 102419 / NCTC 12128 / CDC 0568-73): pyrC, Dihydroorotase (B7LT74; by sequence model)
- Fusobacterium nucleatum subsp. nucleatum (strain ATCC 25586 / DSM 15643 / BCRC 10681 / CIP 101130 / JCM 8532 / KCTC 2640 / LMG 13131 / VPI 4355): pyrC, Dihydroorotase (Q8RG88; by sequence model)
- Geobacillus kaustophilus (strain HTA426): pyrC, Dihydroorotase (Q5L0U5; by sequence model)
- Geobacillus sp. (strain WCH70): pyrC, Dihydroorotase (C5D8P8; by sequence model)
- Geobacillus thermodenitrificans (strain NG80-2): pyrC, Dihydroorotase (A4IM31; by sequence model)
- Geobacter metallireducens (strain ATCC 53774 / DSM 7210 / GS-15): pyrC, Dihydroorotase (Q39US3; by sequence model)
- Geobacter sp. (strain M21): pyrC, Dihydroorotase (C6DZ51; by sequence model)
- Geobacter sulfurreducens (strain ATCC 51573 / DSM 12127 / PCA): pyrC, Dihydroorotase (Q74DP4; by sequence model)
- Geotalea daltonii (strain DSM 22248 / JCM 15807 / FRC-32) (Geobacter daltonii): pyrC, Dihydroorotase (B9M4S4; by sequence model)
- Geotalea uraniireducens (strain Rf4) (Geobacter uraniireducens): pyrC, Dihydroorotase (A5GF42; by sequence model)
- Gillisella ampelina (strain ATCC BAA-846 / DSM 112012 / S4) (Agrobacterium vitis): pyrC, Dihydroorotase (B9JQV9; by sequence model)
- Hahella chejuensis (strain KCTC 2396): pyrC, Dihydroorotase (Q2SCE3; by sequence model)
- Halalkalibacterium halodurans (strain ATCC BAA-125 / DSM 18197 / FERM 7344 / JCM 9153 / C-125) (Bacillus halodurans): pyrC, Dihydroorotase (Q9K9V7; by sequence model)
- Halobacterium salinarum (strain ATCC 700922 / JCM 11081 / NRC-1) (Halobacterium halobium): pyrC, Dihydroorotase (Q9HMH9; by sequence model)
- Halorhodospira halophila (strain DSM 244 / SL1) (Ectothiorhodospira halophila (strain DSM 244 / SL1)): pyrC, Dihydroorotase (A1WV00; by sequence model)
- Helicobacter acinonychis (strain Sheeba): pyrC, Dihydroorotase (Q17W17; by sequence model)
- Helicobacter hepaticus (strain ATCC 51449 / 3B1): pyrC, Dihydroorotase (Q7VIJ1; by sequence model)
- Helicobacter pylori (strain ATCC 700392 / 26695) (Campylobacter pylori): pyrC, Dihydroorotase (P56465; by sequence model)
- Helicobacter pylori (strain DSM 105292 / G27): pyrC, Dihydroorotase (B5Z6V2; by sequence model)
- Helicobacter pylori (strain HPAG1): pyrC, Dihydroorotase (Q1CTU5; by sequence model)
- Helicobacter pylori (strain J99 / ATCC 700824) (Campylobacter pylori J99): pyrC, Dihydroorotase (Q9ZLQ0; by sequence model)
- Helicobacter pylori (strain P12): pyrC, Dihydroorotase (B6JLG3; by sequence model)
- Helicobacter pylori (strain Shi470): pyrC, Dihydroorotase (B2UTP7; by sequence model)
- Idiomarina loihiensis (strain ATCC BAA-735 / DSM 15497 / L2-TR): pyrC, Dihydroorotase (Q5QWC6; by sequence model)
- Jannaschia sp. (strain CCS1): pyrC, Dihydroorotase (Q28RK3; by sequence model)
- Klebsiella variicola (strain 342) (Klebsiella pneumoniae): pyrC, Dihydroorotase (B5XXJ5; by sequence model)
- Lactiplantibacillus plantarum (strain ATCC BAA-793 / NCIMB 8826 / WCFS1) (Lactobacillus plantarum): pyrC, Dihydroorotase (P77884; by sequence model)
- Lactobacillus acidophilus (strain ATCC 700396 / NCK56 / N2 / NCFM): pyrC, Dihydroorotase (Q5FJB8; by sequence model)
- Lactobacillus delbrueckii subsp. bulgaricus (strain ATCC 11842 / DSM 20081 / BCRC 10696 / JCM 1002 / NBRC 13953 / NCIMB 11778 / NCTC 12712 / WDCM 00102 / Lb 14): pyrC, Dihydroorotase (Q1G867; by sequence model)
- Lactobacillus delbrueckii subsp. bulgaricus (strain ATCC BAA-365 / Lb-18): pyrC, Dihydroorotase (Q047M6; by sequence model)
- Lactobacillus gasseri (strain ATCC 33323 / DSM 20243 / BCRC 14619 / CIP 102991 / JCM 1131 / KCTC 3163 / NCIMB 11718 / NCTC 13722 / AM63): pyrC, Dihydroorotase (Q043B0; by sequence model)
- Lactobacillus helveticus (strain DPC 4571): pyrC, Dihydroorotase (A8YVZ5; by sequence model)
- Lactobacillus johnsonii (strain CNCM I-12250 / La1 / NCC 533): pyrC, Dihydroorotase (Q74J32; by sequence model)
- Lactobacillus leichmannii: pyrC, Dihydroorotase (P48795; by sequence model)
- Lactococcus lactis subsp. lactis (strain IL1403) (Streptococcus lactis): pyrC, Dihydroorotase (Q9CGM7; by sequence model)
- Laribacter hongkongensis (strain HLHK9): pyrC, Dihydroorotase (C1D672; by sequence model)
- Latilactobacillus sakei subsp. sakei (strain 23K) (Lactobacillus sakei subsp. sakei): pyrC, Dihydroorotase (Q38X26; by sequence model)
- Leifsonia xyli subsp. xyli (strain CTCB07): pyrC, Dihydroorotase (Q6AF87; by sequence model)
- Leptothrix cholodnii (strain ATCC 51168 / LMG 8142 / SP-6) (Leptothrix discophora (strain SP-6)): pyrC, Dihydroorotase (B1XWS5; by sequence model)
- Ligilactobacillus salivarius (strain UCC118) (Lactobacillus salivarius): pyrC, Dihydroorotase (Q1WVB1; by sequence model)
- Limosilactobacillus fermentum (strain NBRC 3956 / LMG 18251) (Lactobacillus fermentum): pyrC, Dihydroorotase (B2GD08; by sequence model)
- Listeria innocua serovar 6a (strain ATCC BAA-680 / CLIP 11262): pyrC, Dihydroorotase (Q92AH1; by sequence model)
- Listeria monocytogenes serotype 4a (strain HCC23): pyrC, Dihydroorotase (B8DDR5; by sequence model)
- Listeria monocytogenes serotype 4b (strain CLIP80459): pyrC, Dihydroorotase (C1KWD6; by sequence model)
- Listeria monocytogenes serotype 4b (strain F2365): pyrC, Dihydroorotase (Q71YH9; by sequence model)
- Listeria monocytogenes serovar 1/2a (strain ATCC BAA-679 / EGD-e): pyrC, Dihydroorotase (Q8Y663; by sequence model)
- Listeria welshimeri serovar 6b (strain ATCC 35897 / DSM 20650 / CCUG 15529 / CIP 8149 / NCTC 11857 / SLCC 5334 / V8): pyrC, Dihydroorotase (A0AJU2; by sequence model)
- Lysinibacillus sphaericus (strain C3-41): pyrC, Dihydroorotase (B1HQB9; by sequence model)
- Macrococcoides caseolyticum (strain JCSC5402) (Macrococcus caseolyticus): pyrC, Dihydroorotase (B9EB67; by sequence model)
- Marinobacter nauticus (strain ATCC 700491 / DSM 11845 / VT8) (Marinobacter aquaeolei): pyrC, Dihydroorotase (A1U3L1; by sequence model)
- Marinomonas sp. (strain MWYL1): pyrC, Dihydroorotase (A6VXW9; by sequence model)
- Methanocaldococcus jannaschii (strain ATCC 43067 / DSM 2661 / JAL-1 / JCM 10045 / NBRC 100440) (Methanococcus jannaschii): pyrC, Dihydroorotase (Q58885; by sequence model)
- Methanopyrus kandleri (strain AV19 / DSM 6324 / JCM 9639 / NBRC 100938): pyrC, Dihydroorotase (Q8TXX9; by sequence model)
- Methanosarcina acetivorans (strain ATCC 35395 / DSM 2834 / JCM 12185 / C2A): pyrC, Dihydroorotase (Q8TSA6; by sequence model)
